Organism: Chloroflexus sp. Y-400-fl
Source: RegPrecise 3
Regulator type: Transcription factor
Regulation mode: repressor
Size: 4 genes in 1 operons
Method: comparative genomics reconstruction; positions are relative to the first gene's start codon

Regulated operons:
- mntA-mntB-mntC-mntD. Site: GATTTAGGTAAGGCTAAAAT at -40 (score 5.8). Genes: mntA (Chy400_0210): Manganese ABC transporter, periplasmic-binding protein; mntB (Chy400_0209): Manganese ABC transporter, ATP-binding protein; mntC (Chy400_0208): Manganese ABC transporter, inner membrane permease protein; mntD (Chy400_0207): Manganese ABC transporter, inner membrane permease protein.

Regulon: MntR regulon
Biological process: Manganese homeostasis
Effector: Manganese ion, (Mn2+)
Regulator family: DtxR
Regulator locus tag: Chy400_0107
Regulog: MntR - Chloroflexia
